5,6-dihydroxy-2-indolylcarboxylic acid
Mus musculus, Comparative Toxicogenomics Database, MeSH C030692

Interactions in context:
- DCT gene mutant form results in decreased abundance of 5,6-dihydroxy-2-indolylcarboxylic acid (PMID 11277491)
- OCA2 gene mutant form results in decreased abundance of 5,6-dihydroxy-2-indolylcarboxylic acid (PMID 12064459)
